A drug

[Properties]
* Formula: C31H42N6O3. HCl
* Exact mass: 582.3085
* Mol weight: 583.16

[Efficacy]
* Antineoplastic, Growth hormone secretagogue receptor (GHSR) agonist

[Targets]
* GHSR

[Pathways of the targets]
* Neuroactive ligand-receptor interaction (hsa04080)

[Metabolism]
* Enzyme: CYP3A4

[Class]
* Metabolizing enzyme substrate
* DG01633  CYP3A/CYP3A4 substrate
* DG02913  CYP3A4 substrate

This drug is Anamorelin hydrochloride (JAN/USAN).
KEGG drug D08856
Also called: Adlumiz (TN)

[Classification]
* Therapeutic category of drugs in Japan > 3  Agents affecting metabolism > 39  Other agents affecting metabolism > 399  Miscellaneous > 3999  Others
* Drug groups > Metabolizing enzyme substrate > DG01633  CYP3A/CYP3A4 substrate > DG02913  CYP3A4 substrate
* Target-based classification of drugs > G Protein-coupled receptors > Rhodopsin family > Ghrelin > GHSR
* New drug approvals in Japan [br08318.html] > Drugs with new active ingredients
* New drug approvals in the USA, Europe and Japan [br08328.html] > Approval dates by FDA, EMA and PMDA
* Drug metabolizing enzymes and transporters [br08309.html] > Drug metabolizing enzymes

[Comment]
* Anamorelin is a non-peptidic ghrelin mimetic
* Treatment of cancer anorexia and cancer cachexia
* Therapeutic category: 3999
* Product: D08856<JP>

[Cross-references]
* CAS: 861998-00-7
* PubChem: 96025539
* LigandBox: D08856
